Cilia and intraflagellar transport
Emerging mechanisms of dynein transport in the cytoplasm versus the cilium. Anthony J. Roberts. Biochem Soc Trans. 2018 Aug 20;46(4):967-982. PMC6103457, Box 1

Cilia fall into two broad classes: motile and non-motile. Motile cilia beat with a wave-like motion to either propel cells, such as sperm and protozoa, or generate flow over the cell surface. Conversely, a non-motile primary cilium is present on almost every cell type in the human body. A widespread view was that primary cilia represented nonfunctional vestigial structures. However, landmark discoveries recast primary cilia as the ‘signaling antenna’ of the cell [–]. For example, mutations causing polycystic kidney disease were linked to an IFT subunit (IFT88) and a shortened cilia phenotype, supporting a sensory role for kidney primary cilia []. Hedgehog signaling, an important pathway for embryonic patterning, was found to depend on IFT proteins in mice [] and involve dynamic localization of the receptor Smoothened to and from the ciliary membrane []. Other signaling components, involved in processes as diverse as sight, smell, taste, and appetite control, localize within cilia []. Moreover, receptor-containing ectosomes have recently been found to be secreted from the tip of the cilium to modulate signaling [–]. The core of all cilia is the axoneme, a cylindrical array of typically nine microtubule doublets that extends from the basal body. Motile axonemes normally also have a central pair of microtubules, as well as periodic arrays of axonemal dyneins and regulatory complexes that co-ordinate ciliary beating []. The axoneme is covered by a ciliary membrane that is continuous with the plasma membrane but distinct in protein and lipid content. During ciliary growth and maintenance, new subunits are incorporated at the ciliary tip, where the microtubule plus ends (+) reside. A diffusion barrier separates the ciliary volume and the cytoplasm [,]. This selective barrier involves the ‘transition zone’, a region immediately distal to the basal body characterized by Y-shaped links between the doublets and the ciliary membrane. Anterograde IFT, powered by kinesin-II motors, moves cargoes synthesized in the cytoplasm through the transition zone and toward the tip of the cilium. Conversely, dynein-2 returns cargoes to the cell body. Both motors associate with IFT trains, polymeric arrays involving two sub-complexes, IFT-A and IFT-B (consisting of IFT-B1 and IFT-B2) [,]. Genetically, IFT-B proteins tend to be critical for anterograde IFT and ciliogenesis, while IFT-A proteins are typically linked with retrograde IFT. However, the functions of IFT-A and -B are not so simply separated, as IFT-B proteins can be involved in cargo export, while IFT-A proteins are required for ciliary entry of a subset of membrane proteins via the adaptor protein TULP3 []. Structurally, dynein-2 comprises a tail domain and a motor domain containing the linker, a ring of six AAA+ modules (1–6), a coiled-coil stalk with the MTBD at its tip, a shorter coiled-coil strut/buttress, and a C-terminal domain (CTD).

Automatic matches of the figure's words to Homo sapiens gene names (unchecked): IFT88, IFT172, IFT81, IFT80, IFT140, IFT57, IFT74, IFT122, IFT56, IFT20, IFT52, IFT43, IFT46, IFT27, IFT25, IFT22, CTD
